Left side:
- tetrahydroalstonine [tetrahydroalstonine(1+)]: CHEBI:142526; formula C21H25N2O3, charge 1; SMILES COC(=O)C1=CO[C@@H](C)[C@@H]2C[NH+]3CCc4c([nH]c5ccccc45)[C@@H]3C[C@H]12
- A [hydrogen acceptor]: CHEBI:13193; formula R, charge 0; SMILES *
- reduced [NADPH--hemoprotein reductase]: GENERIC:11964; reactive part FMNH2 (CHEBI:57618)
- O2 [dioxygen]: CHEBI:15379; formula O2, charge 0; SMILES O=O
Right side:
- alstonine [alstonine(1+)]: CHEBI:142530; formula C21H21N2O3, charge 1; SMILES COC(=O)C1=CO[C@@H](C)[C@@H]2C[n+]3ccc4c([nH]c5ccccc54)c3C[C@H]12
- AH2 [hydrogen donor]: CHEBI:17499; formula H2R, charge 0; SMILES [H]*[H]
- oxidized [NADPH--hemoprotein reductase]: GENERIC:11965; reactive part FMN (CHEBI:58210)
- H(+) [hydron]: CHEBI:15378; formula H, charge 1; SMILES [H+]
- 2 x H2O [water]: CHEBI:15377; formula H2O, charge 0; SMILES O
Reaction SMILES (left to right): [H][C@@]12C[C@]3([H])C(C(=O)OC)=CO[C@@H](C)[C@]3([H])C[NH+]1CCC1=C2NC2=C1/C=C\C=C\2.*.CC1=C(C)C=C2C(=C1)NC1=C(NC(=O)NC1=O)N2C[C@H](O)[C@H](O)[C@H](O)COP(=O)([O-])[O-].O=O>>[H][C@@]12C[N+]3=C(C[C@]1([H])C(C(=O)OC)=CO[C@H]2C)C1=C(C=C3)C2=C(C=CC=C2)N1.[H]*[H].CC1=C(C)C=C2C(=C1)/N=C1/C(=O)[N-]C(=O)N=C1N2C[C@H](O)[C@H](O)[C@H](O)COP(=O)([O-])[O-].[H]O[H].[H]O[H].[H+]
Status: approved, chemically balanced.

Enzymes curated in Swiss-Prot (5 proteins, 4 organisms):
- Alstonia scholaris (Dogbane) (Echites scholaris): AS, Alstonine synthase (A0A9E7LUJ4; physiological direction left-to-right; experimental; PMID:36349266)
- Catharanthus roseus (Madagascar periwinkle) (Vinca rosea): CYP71AY1, Alstonine synthase (W8JDE2; experimental; PMID:29942076)
- Gelsemium sempervirens (Carolina jasmine) (Bignonia sempervirens): SBE, Sarpagan bridge enzyme (P0DO14; physiological direction left-to-right; experimental; PMID:29942076)
- Rauvolfia serpentina (Serpentine wood) (Ophioxylon serpentinum): SBE1, Sarpagan bridge enzyme 1 (P0DO13; physiological direction left-to-right; experimental; PMID:29942076); SBE2, Sarpagan bridge enzyme 2 (P0DXJ2; physiological direction left-to-right; by similarity)

Literature: PMID:29942076

These participants make up RHEA:58128: tetrahydroalstonine + A + reduced [NADPH--hemoprotein reductase] + O2 = alstonine + AH2 + oxidized [NADPH--hemoprotein reductase] + 2 H2O + H(+)
Comment: Multi-step reaction: RHEA:58204 + RHEA:58208
